Increased, MMP
Key event 2352, AOP-Wiki

Level of organisation: Cellular
Upstream events: Increased, OXPHOS
Downstream events: Disrupted, energy metabolism

Part of:
- DBDPE-induced DNA strand breaks and LDH activity inhibition leading to population growth rate decline via energy metabolism disrupt and apoptosis (AOP 592, as key event)